Homovanillate
KEGG compound C05582
Also called: Homovanillic acid; 3-Methoxy-4-hydroxyphenylacetate

## Properties
* Formula: C9H10O4
* Exact mass: 182.0579
* Mol weight: 182.17

## Reactions
* S-Adenosyl-L-methionine + 3,4-Dihydroxyphenylacetate <=> S-Adenosyl-L-homocysteine + Homovanillate (R03304, EC 2.1.1.6)
* 3-Methoxy-4-hydroxyphenylacetaldehyde + NAD+ + H2O <=> Homovanillate + NADH + H+ (R04888, EC 1.2.1.5)
* 3-Methoxy-4-hydroxyphenylacetaldehyde + NADP+ + H2O <=> Homovanillate + NADPH + H+ (R04889, EC 1.2.1.5)

## Pathways
* Tyrosine metabolism (map00350)
* Metabolic pathways (map01100)
* Dopaminergic synapse (map04728)

## Networks
* Neuroactive ligand signaling (nt06544)

## Cross-references
* CAS: 306-08-1
* PubChem: 7908
* ChEBI: 545959
* KNApSAcK: C00029504
* PDB-CCD: YTX[PDBj]
* J-GLOBAL: J61.262F
